Organism: Caenorhabditis elegans
Source: Armingol 2022

Ligand -> receptor pairs (+ joins subunits):
1. grd-11 -> ptc-1 (membrane-bound; DHH to PTCH1; literature supported)
2. wrt-4 -> ptc-3 (secreted; DHH to PTCH2; literature supported)
3. wrt-2 -> ptc-3 (secreted; DHH to PTCH2; literature supported)
4. wrt-1 -> ptc-3 (secreted; DHH to PTCH2; literature supported)
5. qua-1 -> ptc-3 (secreted; IHH to PTCH2; literature supported)
6. wrt-5 -> ptc-1 (secreted; DHH to PTCH1; literature supported)

Ligand-side genes: grd-11; qua-1 (Protein qua-1); wrt-1 (Warthog protein 1); wrt-2; wrt-4 (Warthog protein 4); wrt-5 (Warthog protein 5)
Receptor genes: ptc-1 (Protein patched homolog 1); ptc-3 (Protein patched homolog 3)

Signalling family: Hedgehog signaling